Caption: Increase in pyruvate kinase M2 (PKM2)/PKM1 ratio by phosphorylation of tyrosine residue directs to glycine production. (A) PKM2 activity is regulated by phosphorylation in contrast to constitutively active PKM1. Phosphorylation of tyrosine (Tyr) residue activates it whereas that of serine (Ser) residue inhibits it. (B) When PKM2/PKM1 ratio increases, the metabolic pathway directs to pyruvate (continues glycolysis). When the ratio decreases, glycolysis is prevented and metabolic direction changes to serine followed by glycine. Glycine condensates with γ-glutamylcysteine for glutathione synthesis (see ).
Paper: Cancer metabolism: New insights into classic characteristics. Yasumasa Kato, et al. Jpn Dent Sci Rev. 2018 Feb;54(1):8-21. PMC5884251, F2
Pathway figure: Increase in pyruvate kinase M2 (PKM2)/PKM1 ratio by phosphorylation of tyrosine residue directs to glycine production
